Reaction: 2 H(+) + formate + phosphate = hydroxymethylphosphonate + O2
Mass and charge balanced.

The same reaction in each source database:
- KEGG: Hydroxymethylphosphonate + Oxygen <=> Formate + Orthophosphate
- MetaCyc: (hydroxymethyl)phosphonate + dioxygen => formate + phosphate + 2 H+
- Rhea: hydroxymethylphosphonate + O2 = formate + phosphate + 2 H(+)

Names: (hydroxymethyl)phosphonate:oxygen 1-oxidoreductase (formate-forming); (hydroxymethyl)phosphonate dioxygenase
EC numbers: 1.13.11.89 ((hydroxymethyl)phosphonate dioxygenase)
Source identifiers: KEGG R12451, MetaCyc RXN-20741, Rhea 60000
MetaNetX MNXR171417
